Organism: Homo sapiens

Complexes listed under this subunit:
- [this subunit] x2 [PDB; PDB:6qgn, PDB:5sym, PDB:6qgo, PDB:1fj2, PDB:6qgq, PDB:6qgs]

Subunit: LYPLA1